SynGO synapse annotation of Gng7
Organism: Mus musculus
Type: Gene Ontology causal activity model
Rationale: Figure 1a: experimental design; to determine the specificities of G-protein Gβγ subunits for the SNARE complex upon activation of α2a-Adrenergic Receptor (ADRA2A), authors used synaptosomes collected from the brains of wild-type, α2aAR KO, and FLAG-α2a-Adrenergic Receptor mice and co-IP of SNAP25 and Gβγ. Figure 3, 7: anti-SNAP25 pulldown yields Gγ7 (GNG7) and the relative amount thereof was affected by epinephrine stimulation to activate the α2a-Adrenergic Receptor.. Experimental description: result section: "To determine the specificities of Gβγ subunits for the SNARE complex upon activation of α2aAR, we used synaptosomes collected from the brains of wild-type (WT), α2aAR KO, and FLAG-α2aAR mice." M&M: "Epinephrine (catalog E4642), prazosin (catalog P7791), and propranolol (catalog P0884) were purchased from Sigma-Aldrich." "For immunoprecipitations, rabbit anti-SNAP25 (Sigma-Aldrich, S9684) and rabbit ChromePure IgG (Jackson Immunoresearch, 011-030-003) were used."

Annotated activities:
1. activity of Gng7 [PMID 34932372]
   occurs in: synapse [PMID 34932372]

Gene products: Gng7